SAP4 (SGD:S000003198)
Organism: Saccharomyces cerevisiae S288C
Type: Gene Ontology causal activity model

Annotated activities:
- SAP4 has no recorded molecular function [GO_REF:0000015]
- SAP4 acts in G1/S transition of mitotic cell cycle [PMID 8649382]
Other statements:
- SAP4 (located in mitochondrion) [PMID 14576278]